Organism: Borreliella afzelii (strain PKo) (Borrelia afzelii)

Sub-pathway: L-seryl-tRNA(Sec) from L-serine and tRNA(Sec)
Step 1 of 1: Serine--tRNA ligase, gene serS (BAPKO_0234), UniProt Q0SNT6, EC 6.1.1.11
  tRNA(Ser) + L-serine + ATP = L-seryl-tRNA(Ser) + AMP + diphosphate + H(+) [RHEA:12292]
  tRNA(Sec) + L-serine + ATP = L-seryl-tRNA(Sec) + AMP + diphosphate + H(+) [RHEA:42580]
  Location: Cytoplasm
  Function: Catalyzes the attachment of serine to tRNA(Ser). Is also able to aminoacylate tRNA(Sec) with serine, to form the misacylated tRNA L-seryl-tRNA(Sec), which will be further converted into selenocysteinyl-tRNA(Sec).
  Evidence for the pathway: by sequence model

Pathway: selenocysteinyl-tRNA(Sec) biosynthesis (aminoacyl-trna biosynthesis) in Borreliella afzelii (strain PKo) (Borrelia afzelii).
